MNXR112647: R09210

Reaction: Benzo[a]pyrene-11,12-epoxide = benzo[a]pyrene + O2
Not balanced or not checked.
EC numbers: 1.14.-.-

The same reaction in each source database:
- KEGG R09210: Benzo[a]pyrene + Oxygen <=> Benzo[a]pyrene-11,12-epoxide
- ModelSEED rxn16072 (R09210): O2 + Benzpyrene = Benzo[a]pyrene-11,12-epoxide
